Tryptophan
Homo sapiens, Comparative Toxicogenomics Database, MeSH D014364

Tryptophan results in increased expression of mRNA:
- AHR, CYP1A1, CYP1B1, IGFBP1, PRL, SLC7A5 (PMID 32781018)

Tryptophan results in increased expression of protein:
- IDO1 (PMID 32781018)

Interactions in context:
- APP protein mutant form results in decreased abundance of Tryptophan (PMID 39172838)
- PF-06840003 inhibits the reaction [APP protein mutant form results in decreased abundance of Tryptophan] (PMID 39172838)
- 2-methyl-2H-pyrazole-3-carboxylic acid (2-methyl-4-o-tolylazophenyl)amide inhibits the reaction [[Tryptophan co-treated with [Medroxyprogesterone Acetate co-treated with Cyclic AMP]] results in increased expression of CYP1A1 mRNA] (PMID 32781018)
- [Tryptophan co-treated with [Medroxyprogesterone Acetate co-treated with Cyclic AMP]] results in increased expression of CYP1A1 mRNA (PMID 32781018)
- 2-methyl-2H-pyrazole-3-carboxylic acid (2-methyl-4-o-tolylazophenyl)amide inhibits the reaction [[Tryptophan co-treated with [Medroxyprogesterone Acetate co-treated with Cyclic AMP]] results in increased expression of CYP1B1 mRNA] (PMID 32781018)
- [Tryptophan co-treated with [Medroxyprogesterone Acetate co-treated with Cyclic AMP]] results in increased expression of CYP1B1 mRNA (PMID 32781018)
- IFNG protein promotes the reaction [Tryptophan promotes the reaction [[Medroxyprogesterone Acetate co-treated with Cyclic AMP] results in increased expression of IGFBP1 mRNA]] (PMID 32781018)
- IFNG protein promotes the reaction [Tryptophan promotes the reaction [[Medroxyprogesterone Acetate co-treated with Cyclic AMP] results in increased expression of PRL mRNA]] (PMID 32781018)
- 2-methyl-2H-pyrazole-3-carboxylic acid (2-methyl-4-o-tolylazophenyl)amide inhibits the reaction [Tryptophan promotes the reaction [[Medroxyprogesterone Acetate co-treated with Cyclic AMP] results in increased expression of IGFBP1 mRNA]] (PMID 32781018)
- Tryptophan promotes the reaction [[Medroxyprogesterone Acetate co-treated with Cyclic AMP] results in increased expression of IGFBP1 mRNA] (PMID 32781018)
- [amyloid beta-protein (1-42) binds to MAPT protein] which results in decreased abundance of Tryptophan (PMID 39172838)
- PF-06840003 inhibits the reaction [[amyloid beta-protein (1-42) binds to MAPT protein] which results in decreased abundance of Tryptophan] (PMID 39172838)
- 2-methyl-2H-pyrazole-3-carboxylic acid (2-methyl-4-o-tolylazophenyl)amide inhibits the reaction [Tryptophan promotes the reaction [[Medroxyprogesterone Acetate co-treated with Cyclic AMP] results in increased expression of PRL mRNA]] (PMID 32781018)
- Tryptophan promotes the reaction [[Medroxyprogesterone Acetate co-treated with Cyclic AMP] results in increased expression of PRL mRNA] (PMID 32781018)

Effects on cell and tissue processes:
- [Hydrogen Peroxide affects amino acid biosynthetic process] which results in increased abundance of Tryptophan, in Myocytes, Cardiac, Cell Line, Transformed (PMID 35227738)
- [[Melatonin co-treated with ortho-topolin riboside] affects amino acid metabolic process] which results in decreased abundance of Tryptophan, in A549 Cells (PMID 38325522)
- [[Melatonin co-treated with ortho-topolin riboside] affects amino acid metabolic process] which results in decreased abundance of Tryptophan, in Lung, Cell Line, Tumor (PMID 38325522)
- [Ribavirin affects amino acid metabolic process] which results in decreased abundance of Tryptophan, in Lung, Cell Line, Tumor (PMID 36529159)
- [shuanghuang shengbai affects amino acid metabolic process] which affects the abundance of Tryptophan, in Lung, Cell Line, Tumor, Serum (PMID 36933457)
- Tryptophan results in increased decidualization, in Endometrium, Stromal Cells, Cell Line (PMID 32781018)
- Tryptophan results in increased decidualization, in Endometrium, Stromal Cells, Cells, Cultured (PMID 32781018)
- [perfluorooctanoic acid affects neurotransmitter metabolic process] which results in decreased abundance of Tryptophan, in Neurons, Cell Line, Tumor (PMID 34029635)
- Tryptophan results in increased tryptophan catabolic process to kynurenine, in Endometrium, Stromal Cells, Cell Line (PMID 32781018)
- [Tryptophan results in increased tryptophan catabolic process to kynurenine] which results in increased abundance of Kynurenine, in Endometrium, Stromal Cells, Cell Line (PMID 32781018)
- [[CHD8 protein affects the susceptibility to Chlorpyrifos] which affects tryptophan metabolic process] which affects the abundance of Tryptophan, in Neural Stem Cells, Cell Line (PMID 34259569)
- [[CHD8 protein affects the susceptibility to O,O-diethyl O-3,5,6-trichloro-2-pyridyl phosphate] which affects tryptophan metabolic process] which affects the abundance of Tryptophan, in Neural Stem Cells, Cell Line (PMID 34259569)
- [[Omeprazole results in increased susceptibility to Cisplatin] which affects tryptophan metabolic process] which affects the abundance of Tryptophan, in A549 Cells (PMID 35447140)
- [[Plasticizers co-treated with Cosmetics co-treated with Flame Retardants co-treated with perfluorooctanoic acid co-treated with Phytoestrogens] affects tryptophan metabolic process] which affects the abundance of Tryptophan, in MCF-7 Cells (PMID 33325755)
